C6a-C8y:O6a+*+*-*+C8y+N5x:O6a-O1a
KEGG reaction class RC02361 (atom-type changes at the reaction centre, the different atoms and the matched atoms)

Substrate-product pairs
- Formate / 2,6-Dihydroxynicotinate

Reactions
- 2,6-Dihydroxynicotinate + H2O + Oxygen <=> Maleamate + CO2 + Formate (R07983)
